EbgR regulon
Vibrio parahaemolyticus RIMD 2210633, RegPrecise 3

Biological process: Galactosides utilization
Effector: Beta-galactosides
Regulator family: LacI
Regulator locus tag: VP2402
Regulog: EbgR - Vibrionales
Regulator type: Transcription factor
Regulation mode: repressor
Size: 3 genes in 2 operons
Method: comparative genomics reconstruction; positions are relative to the first gene's start codon

Regulated operons:
Operon ebgR
  Site: CTCGATTTTACTAAAAGTTTG at -102 (score 5.1)
  ebgR (VP2402): Evolved beta-D-galactosidase transcriptional repressor, LacI family
Operon ebgA-ebgC
  Sites: AACGTTTTCACTAATTTATTT at -168 (score 4.3); ATTTATTTTAGTAAAACTTTT at -155 (score 6.1); AAAACTTTTACTAATATCTTT at -143 (score 5.7)
  ebgA (VP2403): Evolved beta-D-galactosidase, alpha subunit
  ebgC (VP2404): Evolved beta-D-galactosidase, beta subunit
